MNXR129692: muconate cycloisomerase

Reaction: Dichloromuconolactone = (2E,4E)-2,4-dichloromuconate
Not balanced or not checked.
EC numbers: 5.5.1.1 (muconate cycloisomerase)

The same reaction in each source database:
- SABIO-RK 10408: 2,4-Dichloro-cis,cis-muconate = Dichloromuconolactone
